Organism: Homo sapiens
Source: PhosphoSitePlus regulatory sites

Modified sites with a known effect (2):
- Y236 phosphorylation: MKKWDQFySEVLGRP | domain UDPGT | function: enzymatic activity, induced | PMID 19289110
- Y438 phosphorylation: RVINDPSyKENVMKL | domain UDPGT | function: enzymatic activity, induced | PMID 19289110; 21056984

Protein: UGT2B7 (UDP glucuronosyltransferase family 2 member B7)
Protein type: Carbohydrate Metabolism - ascorbate and aldarate; Carbohydrate Metabolism - pentose and glucuronate interconversions; Carbohydrate Metabolism - starch and sucrose; Cofactor and Vitamin Metabolism - porphyrin and chlorophyll; Cofactor and Vitamin Metabolism - retinol; EC 2.4.1.17; Lipid Metabolism - androgen and estrogen; Membrane protein, integral; Transferase; Xenobiotic Metabolism - drug metabolism - cytochrome P450; Xenobiotic Metabolism - drug metabolism - other enzymes; Xenobiotic Metabolism - metabolism by cytochrome P450
UniProt: P16662
